A compound

## Properties
Formula: C20H16O
Exact mass: 272.1201
Mol weight: 272.34

## Reactions
7,12-Dimethylbenz[a]anthracene + Oxygen + NADPH + H+ <=> this compound + H2O + NADP+ (R09441, EC 1.14.14.-)
this compound + 3'-Phosphoadenylyl sulfate <=> 7-Hydroxymethyl-12-methylbenz[a]anthracene sulfate + Adenosine 3',5'-bisphosphate (R09444, EC 2.8.2.14)

## Pathways
Metabolism of xenobiotics by cytochrome P450 (map00980)
Chemical carcinogenesis - DNA adducts (map05204)

Name of this compound: 7-Hydroxymethyl-12-methylbenz[a]anthracene
KEGG compound C19561
Also called: 12-Methylbenz[a]anthracene-7-methanol

## Cross-references
CAS: 568-75-2
PubChem: 124490233
ChEBI: 82559
